Relations of Homo sapiens ATPAF1 in HumanCyc, through Pathway Commons
Pathway Commons derived these pairs by rule from the database's reactions. Any PMIDs belong to those reactions, and may not test the pair.

ATPAF1 catalyses a step that follows the step catalysed by AK1 [PMID 12110673]; AK2 [PMID 12110673]; AK3 [PMID 12110673]; AK4 [PMID 12110673]; AK5 [PMID 10215863, 12110673]; AK7 [PMID 12110673]; AK8 [PMID 12110673]; DNM1 [PMID 12110673]; DNM1L [PMID 12110673]; DNM2 [PMID 12110673]; DNM3 [PMID 12110673]; GUK1 [PMID 8663313, 12110673]; LHPP [PMID 12110673]; LSG1 [PMID 12110673]; MTG1 [PMID 12110673]; NADK [PMID 11594753, 12110673]; NAXD [PMID 12110673, 21994945]; NME1 [PMID 9924799, 12110673]; NME2 [PMID 9924799, 12110673]; NME2P1 [PMID 12110673]; NME3 [PMID 12110673]; NME4 [PMID 9098850, 12110673]; NME5 [PMID 12110673]; NME6 [PMID 12110673]; NME7 [PMID 12110673].
ATPAF1 catalyses a step that follows the step catalysed by NOCT [PMID 12110673, 31147539]; NTPCR [PMID 12110673, 17291528]; PPA1 [PMID 12110673]; PPA2 [PMID 12110673]; PRUNE1 [PMID 12110673].
ATPAF1 catalyses a step that precedes the step catalysed by ADCY1 [PMID 12110673]; ADCY10 [PMID 12110673]; ADCY2 [PMID 12110673]; ADCY3 [PMID 12110673]; ADCY4 [PMID 12110673]; ADCY5 [PMID 12110673]; ADCY6 [PMID 12110673]; ADCY7 [PMID 12110673]; ADCY8 [PMID 12110673]; ADCY9 [PMID 12110673]; CGAS [PMID 12110673, 30007416]; ENTPD1 [PMID 8529670, 8955160, 12110673]; ENTPD3 [PMID 12110673]; ENTPD8 [PMID 12110673]; NADK [PMID 11594753, 12110673]; NME1 [PMID 9924799, 12110673]; NME2 [PMID 9924799, 12110673]; NME2P1 [PMID 12110673]; NME3 [PMID 12110673]; NME4 [PMID 9098850, 12110673]; NME5 [PMID 12110673]; NME6 [PMID 12110673]; NME7 [PMID 12110673]; OAS1 [PMID 3753689, 12110673]; OAS2 [PMID 3350819, 12110673].
ATPAF1 catalyses a step that precedes the step catalysed by OAS3 [PMID 3350819, 9880533, 12110673].